Pathway: L-threonine degradation via oxydo-reductase pathway
Organism: Escherichia coli O6:H1 (strain CFT073 / ATCC 700928 / UPEC)

Class: Amino-acid degradation

Sub-pathway: glycine from L-threonine
Step 1 of 2: L-threonine 3-dehydrogenase, gene tdh (c4443), UniProt Q8FCA2, EC 1.1.1.103
  L-threonine + NAD(+) = (2S)-2-amino-3-oxobutanoate + NADH + H(+) [RHEA:13161]
  Cofactors: Zn(2+)
  Location: Cytoplasm
  Evidence for the pathway: by sequence model
